iE2348C_1286: Glyoxylate Metabolism
Organism: Escherichia coli O127:H6 str. E2348/69
4 reactions and 4 genes.

1. Glycolate dehydrogenase (NAD) (GLYCLTDx), EC 1.1.1.79, 1.1.1.26, 1.1.1.29
   Glyoxylate + H+ + Nicotinamide adenine dinucleotide - reduced -> Glycolate + Nicotinamide adenine dinucleotide  (cytosol)
   Genes: E2348C_RS20430 or E2348C_RS05995

2. Glyoxalate carboligase (GLXCL), EC 4.1.1.47
   2 Glyoxylate + H+ -> 2-Hydroxy-3-oxopropanoate + CO2  (cytosol)
   Genes: E2348C_RS02315

3. Glycerate kinase (GLYCK), EC 2.7.1.31
   ATP + (R)-Glycerate -> 3-Phospho-D-glycerate + ADP + H+  (cytosol)
   Genes: E2348C_RS02345

4. Glycolate dehydrogenase (NADP) (GLYCLTDy), EC 1.1.1.79
   Glyoxylate + H+ + Nicotinamide adenine dinucleotide phosphate - reduced -> Glycolate + Nicotinamide adenine dinucleotide phosphate  (cytosol)
   Genes: E2348C_RS05995 or E2348C_RS20430

Genes: E2348C_RS20430, E2348C_RS05995, E2348C_RS02315, E2348C_RS02345